KHSRP: innate immunity interactions
Curated in InnateDB. Organism: Homo sapiens.

Complex of 3 interactors (physical association; TNF rna). nucleic acid uv cross-linking assay, epithelial cell, cervical cancer cell line, PMID 15175153; ribonuclease assay, T cell, T-lymphocyte cell line, PMID 15175153
KHSRP interacts with EGR1 (physical association; KHSRP dna). chromatin immunoprecipitation assay, prostate cancer cell line, PMID 19032775
KHSRP interacts with ELAVL1 (transcriptional regulation; KHSRP rna). coimmunoprecipitation, epithelial cell, cervical cancer cell line, PMID 17620417; affinity chromatography technology, epithelial cell, cervical cancer cell line, PMID 17620417
KHSRP interacts with EXOSC2 (physical association). anti tag coimmunoprecipitation, kidney cell line, PMID 17177604; affinity chromatography technology, PMID 15175153
KHSRP interacts with HNRNPD (physical association; KHSRP rna). coimmunoprecipitation, epithelial cell, cervical cancer cell line, PMID 17620417; affinity chromatography technology, epithelial cell, cervical cancer cell line, PMID 17620417
KHSRP interacts with IFIT1 (translational regulation; KHSRP as inhibitor). pull down, cervical carcinoma cell, PMID 17908789
KHSRP interacts with IL8 (physical association). coimmunoprecipitation, epithelial cell, breast carcinoma cell, PMID 15514971
KHSRP interacts with ILF3 (physical association; KHSRP rna). coimmunoprecipitation, epithelial cell, cervical cancer cell line, PMID 17620417; affinity chromatography technology, epithelial cell, cervical cancer cell line, PMID 17620417
KHSRP interacts with TIAL1 (physical association; TIAL1 rna, KHSRP rna). coimmunoprecipitation, epithelial cell, cervical cancer cell line, PMID 17620417; affinity chromatography technology, epithelial cell, cervical cancer cell line, PMID 17620417
KHSRP interacts with ZFP36 (physical association). coimmunoprecipitation, epithelial cell, colorectal adenocarcinoma cell line, PMID 16126846
PARN interacts with KHSRP (physical association). anti tag coimmunoprecipitation, kidney cell line, PMID 17177604; affinity chromatography technology, PMID 15175153
Phosphorylation of KHSRP by AKT2 (phosphorylation reaction; AKT2 as enzyme, KHSRP as enzyme target). in-gel kinase assay, PMID 17177604
RNF2 interacts with KHSRP (physical association). anti bait coimmunoprecipitation, epithelial cell, prostate gland, PMID 24457600; affinity chromatography technology, PMID 24457600
SKIV2L2 interacts with KHSRP (physical association). anti tag coimmunoprecipitation, kidney cell line, PMID 17177604
SUZ12 interacts with KHSRP (physical association). anti bait coimmunoprecipitation, epithelial cell, prostate gland, PMID 24457600; affinity chromatography technology, PMID 24457600